NAP1L4
Organism: Homo sapiens
Identifier: Q99733
Protein name: Nucleosome assembly protein 1-like 4

Regulation collected from pathway and interaction resources:
CSNK2A1 (Casein kinase II subunit alpha) acts on NAP1L4 [HPRD, PhosphoPoint; PMID 10764593]
CSNK2A2 (Casein kinase II subunit alpha') acts on NAP1L4 [HPRD, PhosphoPoint; PMID 10764593]
AR (Androgen receptor) regulates transcription of NAP1L4 [HTRIdb; PMID 20610535]
E2F4 (Transcription factor E2F4) induces transcription of NAP1L4 [DoRothEA-A, HTRIdb, PAZAR, RegNetwork, TRED, DoRothEA confidence A; PMID 17531812]
FOXP3 (Forkhead box protein P3) regulates transcription of NAP1L4 [HTRIdb; PMID 20554955]
hsa-miR-362-5p targets the mRNA of NAP1L4 [miRTarBase; PMID 34120636]
Binding partners, no direction known: EP300 [HPRD, Lit-BM-17; PMID 11073993]; H2AC4 [HINT, HPRD; PMID 33961781, 9325046]; H2BC21 [HINT, HPRD; PMID 35271311, 9325046]

Intercellular roles and location: intracellular